Reactions and enzymes of one metabolic pathway
1. 3beta-hydroxy-5alpha-pregnane-20-one + NADP+ = 5alpha-pregnan-3,20-dione + NADPH + H+
   enzyme: 3beta-hydroxy-DELTA5-steroid dehydrogenase (EC 1.1.1.145) [Homo sapiens HSD3B1, HSD3B2; Mus musculus Hsd3b1, Hsd3b2, Hsd3b3, Hsd3b6]; estradiol 17alpha-dehydrogenase (EC 1.1.1.148); 3(or 17)alpha-hydroxysteroid dehydrogenase (EC 1.1.1.209) [Homo sapiens AKR1C1, AKR1C2, AKR1C4, DHRS9, HSD17B6, RDH16, RDH5; Mus musculus Akr1c21, Dhrs9, Hsd17b6, Rdh16, Rdh5]; 3alpha-hydroxysteroid 3-dehydrogenase (Re-specific) (EC 1.1.1.213); 3beta-hydroxysteroid 3-dehydrogenase (EC 1.1.1.270) [Homo sapiens HSD3B1, AKR1C1, HSD17B7, DHRS11; Mus musculus Hsd3b1, Hsd3b4, Hsd3b5, Hsd17b7, Dhrs11; Saccharomyces cerevisiae S288C ERG27]; 3beta-hydroxy-5alpha-steroid dehydrogenase (EC 1.1.1.278); 3alpha-hydroxysteroid 3-dehydrogenase (EC 1.1.1.357) [Homo sapiens AKR1C1, AKR1C2, AKR1C3, AKR1C4]; 3alpha-hydroxysteroid 3-dehydrogenase (Si-specific) (EC 1.1.1.50); 3(or 17)beta-hydroxysteroid dehydrogenase (EC 1.1.1.51) [Homo sapiens AKR1C1, AKR1C2, AKR1C4, HSD17B1; Mus musculus Hsd17b1]
   note: natural substrates
   ids: KEGG R07138,R08957; MetaCyc 1.1.1.278-RXN,RXN66-567; SABIO-RK 13071; BRENDA BR47593,BS187716
2. progesterone + NADPH + H+ = 5alpha-pregnan-3-20-dione + NADP+
   enzyme: 3-oxo-5alpha-steroid 4-dehydrogenase (NADP+) (EC 1.3.1.22) [Homo sapiens SRD5A1, SRD5A2, SRD5A3; Mus musculus Srd5a1, Srd5a2, Srd5a3; Arabidopsis thaliana DET2]; 3-oxo-5alpha-steroid 4-dehydrogenase (acceptor) (EC 1.3.99.5)
   note: natural substrates
   ids: KEGG R02208; MetaCyc PROGESTERONE-5-ALPHA-REDUCTASE-RXN; SABIO-RK 2180; BRENDA BS258427
3. 5alpha-pregnan-3,20-dione + NADH = 3alpha-hydroxy-5alpha-pregnan-20-one + NAD+
   enzyme:  (EC 1.1); 3(or 17)alpha-hydroxysteroid dehydrogenase (EC 1.1.1.209) [Homo sapiens AKR1C1, AKR1C2, AKR1C4, DHRS9, HSD17B6, RDH16, RDH5; Mus musculus Akr1c21, Dhrs9, Hsd17b6, Rdh16, Rdh5]; 3alpha-hydroxysteroid 3-dehydrogenase (Re-specific) (EC 1.1.1.213); 3alpha(17beta)-hydroxysteroid dehydrogenase (NAD+) (EC 1.1.1.239) [Homo sapiens AKR1C3, HSD17B2, HSD17B8, HSD17B6, HSD17B10; Mus musculus Hsd17b2, Hsd17b8, Hsd17b6, Hsd17b10]; 3-hydroxyacyl-CoA dehydrogenase (EC 1.1.1.35) [Homo sapiens EHHADH, HSD17B10, HADH; Mus musculus Ehhadh, Hsd17b10, Hadh; Escherichia coli K-12 fadB, fadJ; Arabidopsis thaliana AIM1, MFP2; Bacillus subtilis subsp. subtilis str. 168 fadN]; 3alpha-hydroxysteroid 3-dehydrogenase (Si-specific) (EC 1.1.1.50); 3(or 17)beta-hydroxysteroid dehydrogenase (EC 1.1.1.51) [Homo sapiens AKR1C1, AKR1C2, AKR1C4, HSD17B1; Mus musculus Hsd17b1]; 17beta-estradiol 17-dehydrogenase (EC 1.1.1.62) [Homo sapiens AKR1C1, AKR1C2, AKR1C3, AKR1C4, HSD17B11, HSD17B12, HSD17B13, HSD17B1, HSD17B2, HSD17B3, HSD17B7, HSD17B8; Mus musculus Hsd17b11, Hsd17b12, Hsd17b13, Hsd17b1, Hsd17b2, Hsd17b3, Hsd17b7, Hsd17b8, Dhrs11, Hsd17b6, Hsd17b10]
   note: natural substrates
   ids: MetaCyc RXN66-567_WOP,RXN66-570; SABIO-RK 7759; BRENDA BS257208_WOP
Gene names in square brackets are Swiss-Prot proteins with that EC number.

Pathway: allopregnanolone biosynthesis (MetaCyc pathway; reactions matched in BKMS-react)